Protoporphyrin-IX biosynthesis in Staphylococcus aureus (strain Mu50 / ATCC 700699)

Class: Porphyrin-containing compound metabolism

Sub-pathway: 5-aminolevulinate from L-glutamyl-tRNA(Glu)
Step 1 of 2: Glutamyl-tRNA reductase, gene hemA (SAV1672), UniProt P64330, EC 1.2.1.70
  (S)-4-amino-5-oxopentanoate + tRNA(Glu) + NADP(+) = L-glutamyl-tRNA(Glu) + NADPH + H(+) [RHEA:12344]
  Function: Catalyzes the NADPH-dependent reduction of glutamyl-tRNA(Glu) to glutamate 1-semialdehyde (GSA).
  Evidence for the pathway: by sequence model
Step 2 of 2: Glutamate-1-semialdehyde 2,1-aminomutase 1, gene hemL1 (SAV1667), UniProt P63508, EC 5.4.3.8
  (S)-4-amino-5-oxopentanoate = 5-aminolevulinate [RHEA:14265]
  Cofactors: pyridoxal 5'-phosphate
  Location: Cytoplasm
  Evidence for the pathway: by sequence model
Step 2 of 2: Glutamate-1-semialdehyde 2,1-aminomutase 2, gene hemL2 (SAV1864), UniProt Q99T15, EC 5.4.3.8
  (S)-4-amino-5-oxopentanoate = 5-aminolevulinate [RHEA:14265]
  Cofactors: pyridoxal 5'-phosphate
  Location: Cytoplasm
  Evidence for the pathway: by sequence model

Sub-pathway: coproporphyrinogen-III from 5-aminolevulinate
Step 1 of 4: Delta-aminolevulinic acid dehydratase, gene hemB (SAV1668), UniProt P64333, EC 4.2.1.24
  2 5-aminolevulinate = porphobilinogen + 2 H2O + H(+) [RHEA:24064]
  Cofactors: Zn(2+)
Step 2 of 4: Porphobilinogen deaminase, gene hemC (SAV1670), UniProt P64340, EC 2.5.1.61
  4 porphobilinogen + H2O = hydroxymethylbilane + 4 NH4(+) [RHEA:13185]
  Cofactors: dipyrromethane
  Function: Tetrapolymerization of the monopyrrole PBG into the hydroxymethylbilane pre-uroporphyrinogen in several discrete steps.
  Evidence for the pathway: by sequence model
Step 4 of 4: Uroporphyrinogen decarboxylase, gene hemE (SAV1834), UniProt P67419, EC 4.1.1.37
  uroporphyrinogen III + 4 H(+) = coproporphyrinogen III + 4 CO2 [RHEA:19865]
  Location: Cytoplasm
  Evidence for the pathway: by sequence model
